MNXR199741: reaction in the MetaNetX namespace

Reaction: malonyl-CoA (MNXM1106093) + curacin intermediate-[CurH polyketide synthase] (MNXM1562682) + a holo acp domain within [CurI polyketide synthase] (MNXM1562831) + 2 H(+) (MNXM1) + NADPH (MNXM738702) = CO2 (MNXM13) + curacin intermediate-[CurI polyketide synthase] (MNXM1562683) + a holo acp domain within [CurH polyketide synthase] (MNXM1562830) + NADP(+) (MNXM5) + CoA (MNXM727276)
Mass and charge balanced.

The same reaction in each source database:
- MetaCyc RXN-23049: curacin intermediate-[CurH polyketide synthase] + a holo acp domain within [CurI polyketide synthase] + malonyl-CoA + NADPH + 2 H+ => curacin intermediate-[CurI polyketide synthase] + a holo acp domain within [CurH polyketide synthase] + CO2 + coenzyme A + NADP+
